Relations of Homo sapiens menadione in Comparative Toxicogenomics Database, through Pathway Commons

menadione is used to produce hydrogen peroxide; superoxide.